Reaction: Glycerate 1,3-bisphosphate + Ribose 1-phosphate <-> Glycerate 3-phosphate + Ribose 1,5-bisphosphate (SABIO-RK)

Homo sapiens: glucose-1,6-bisphosphate synthase (EC 2.7.1.106), PGM2L1 (Q6PCE3). Source: Molecular identification of mammalian phosphopentomutase and glucose-1,6-bisphosphate synthase, two members of the alpha-D-phosphohexomutase family (PMID 17804405).
  - Glycerate 1,3-bisphosphate + Ribose 1-phosphate => Glycerate 3-phosphate + Ribose 1,5-bisphosphate; recombinant; pH 7.4, 30 °C; kcat/Km(Ribose 1-phosphate) 5.4e+06 ± 1e+05 M^-1 s^-1, Km(Ribose 1-phosphate) 0.00044 ± 1e-05 M, Vmax 3.217e-05 ± 1.667e-06 mol s^-1 g^-1, concentration(unknown compound) 0.0008 to 0.0028 mg/ml
Homo sapiens: glucose-1,6-bisphosphate synthase (EC 2.7.1.106), PGM2 (Q96G03). Source: Molecular identification of mammalian phosphopentomutase and glucose-1,6-bisphosphate synthase, two members of the alpha-D-phosphohexomutase family (PMID 17804405).
  - Ribose 1-phosphate + Glycerate 1,3-bisphosphate => Glycerate 3-phosphate + Ribose 1,5-bisphosphate
  values for wildtype N-terminal His-tagged, pH 7.4, 30.0 °C: Km(Ribose 1-phosphate) 0.00044 M, kcat/Km(Ribose 1-phosphate) 5.4e+06 M^-1 s^-1